Regulated entity: BUB1B
Type: protein
Organism: Homo sapiens
Identifier: O60566
Protein name: Mitotic checkpoint serine/threonine-protein kinase BUB1 beta

Curated causal relations that act on it:
1. CENPE (Centromere-associated protein E) up-regulates the activity of BUB1B by binding.
  Evidence (PMID 12925705; in vitro): CENP-E binds to and directly stimulates the kinase activity of purified BubR1 in vitro.
  Evidence (PMID 12925705; Mus musculus, fibroblast): Without CENP-E, diminished levels of BubR1 are recruited to kinetochores and BubR1 kinase activity remains at basal levels. CENP-E binds to and directly stimulates the kinase activity of purified BubR1 in vitro. Thus, CENP-E is required for enhancing recruitment of its binding partner BubR1 to each unattached kinetochore and for stimulating BubR1 kinase activity, implicating it as an essential amplifier of a basal mitotic checkpoint signal.
2. KNL1 (Outer kinetochore KNL1 complex subunit KNL1) up-regulates BUB1B by binding.
  Evidence (PMID 17981135; Homo sapiens): Association of the amino and middle domain of blinkin with the tpr domains in the amino termini of bubr1 and bub1 is essential for bubr1 and bub1 to execute their distinct mitotic functions
3. CDK1 (Cyclin-dependent kinase 1) up-regulates BUB1B by phosphorylation at Thr620 (RAARFVStPFHEIMS).
  Evidence (PMID 17785528; Homo sapiens): Here, we demonstrate that bubr1 is phosphorylated on the cdk1 site t620, which triggers the recruitment of plk1 and phosphorylation of bubr1 by plk1 both in vitro and in vivo. Phosphorylation does not appear to be required for spindle checkpoint function but instead is important for the stability of kinetochore-microtubule (kt-mt) interactions
4. CHEK1 (Serine/threonine-protein kinase Chk1) up-regulates the activity of BUB1B by phosphorylation.
  Evidence (PMID 19778378; Homo sapiens): Nonetheless, in our experimental system a Chk1-dependent BubR1 phosphorylation was also observed after Noc treatment. Possible requirement of Chk1 in U2OS cells to activate the mitotic spindle checkpoint proteins Mad2 and BubR1.
5. PLK1 (Serine/threonine-protein kinase PLK1) up-regulates BUB1B by phosphorylation at Thr1008 (LNANDEAtVSVLGEL), Thr680 (IEDSREAtHSSGFSG), Ser676 (LSPIIEDsREATHSS), Thr792 (PRNSAELtVIKVSSQ).
  Evidence (PMID 17376779; Homo sapiens): Bubr1 was phosphorylated by plk1 in vitro at two plk1 consensus sites in the kinase domain of bubr1
  Evidence (PMID 23079597; Homo sapiens): Phosphorylation of kard by plk1 promotes direct interaction of bubr1 with the pp2a-b56_ phosphatase that counters excessive aurora b activity at kinetochores. We propose that plk1 and bubr1 cooperate to stabilize kinetochore-microtubule interactions. Phosphorylation of t680 by plk1 is essential for kard function
  Evidence (PMID 17785528; Homo sapiens): We identify s676 as a plk1-specific phosphorylation site on bubr1. These findings describe the first in vivo verified phosphorylation site for human bubr1, identify plk1 as the kinase responsible for causing the characteristic mitotic bubr1 upshift, and attribute a kt-specific function to the hyperphosphorylated form of bubr1 in the stabilization of kt-mt interactions.
6. CDK5RAP2 (CDK5 regulatory subunit-associated protein 2) increases the expression of BUB1B by transcriptional regulation.
  Evidence (PMID 19282672; Homo sapiens): These data indicate that CDK5RAP2 is a positive regulator of both the BUBR1 promoter and the MAD2 promoter